Regulog: CPS_4612 - Alteromonadales
Species: Alteromonadales
Database: RegPrecise 3
Biological process: Metabolite transport
Regulator family: GntR/MocR
Regulator type: Transcription factor
Genomes: Pseudoalteromonas tunicata D2 (1 genes); Colwellia psychrerythraea 34H (1 genes); Pseudoalteromonas haloplanktis TAC125 (1 genes)
Most common sites: ATCTGTATAGG-(14)-ATCTGTATATG, AACTGTATAGG-(14)-TTTTGTATATG, ATCTGTATAGG-(14)-TTCTGTATATG

Regulated gene orthologs, most conserved first:
- PF00892 (Permease of the drug/metabolite transporter (DMT) superfamily): 3 of 3 genomes (PTD2_06135, CPS_4613, PSHAa0058)
